An enzyme

Reaction:
- S-adenosyl-L-methionine + malonyl-[acyl-carrier protein] = S-adenosyl-L-homocysteine + malonyl-[acyl-carrier protein] methyl ester

Reactions in KEGG:
- S-Adenosyl-L-methionine + Malonyl-[acyl-carrier protein] <=> S-Adenosyl-L-homocysteine + Malonyl-[acp] methyl ester (R09543)

Substrates:
- S-adenosyl-L-methionine; malonyl-[acyl-carrier protein]

Products:
- S-adenosyl-L-homocysteine; malonyl-[acyl-carrier protein] methyl ester

Pathways:
- Biotin metabolism (map00780)
- Metabolic pathways (map01100)

This enzyme is malonyl-[acyl-carrier protein] O-methyltransferase.
EC 2.1.1.197
Class: Transferases > Transferring one-carbon groups > Methyltransferases
Systematic name: S-adenosyl-L-methionine:malonyl-[acyl-carrier protein] O-methyltransferase
Also called: BioC

Comment:
- Involved in an early step of biotin biosynthesis in Gram-negative bacteria. This enzyme catalyses the transfer of a methyl group to the omega-carboxyl group of malonyl-[acyl-carrier protein] forming a methyl ester. The methyl ester is recognized by the fatty acid synthetic enzymes, which process it via the fatty acid elongation cycle to give pimelyl-[acyl-carrier-protein] methyl ester [5]. While the enzyme can also accept malonyl-CoA, it has a much higher activity with malonyl-[acyl-carrier protein] [6]

Orthologs:
- malonyl-CoA O-methyltransferase (bioC, K02169): E. coli bioC

History:
- EC 2.1.1.197 created 2010, modified 2013

References:
- Del Campillo-Campbell A et al. Biotin-requiring mutants of Escherichia coli K-12. J Bacteriol 94:2065-6 (1967) PMID:4864413
- Rolfe B and Eisenberg MA. Genetic and biochemical analysis of the biotin loci of Escherichia coli K-12. J Bacteriol 96:515-24 (1968) PMID:4877129
- Otsuka AJ et al. The Escherichia coli biotin biosynthetic enzyme sequences predicted from the nucleotide sequence of the bio operon. J Biol Chem 263:19577-85 (1988) PMID:3058702
- Cleary PP and Campbell A. Deletion and complementation analysis of biotin gene cluster of Escherichia coli. J Bacteriol 112:830-9 (1972) PMID:4563978
- Lin S et al. Biotin synthesis begins by hijacking the fatty acid synthetic pathway. Nat Chem Biol 6:682-8 (2010) PMID:20693992
- Lin S and Cronan JE. The BioC O-methyltransferase catalyzes methyl esterification of malonyl-acyl carrier protein, an essential step in biotin synthesis. J Biol Chem 287:37010-20 (2012) PMID:22965231
